Organism: Solibacter usitatus (strain Ellin6076)

Sub-pathway: isopentenyl diphosphate from 1-deoxy-D-xylulose 5-phosphate
Step 1 of 6: 1-deoxy-D-xylulose 5-phosphate reductoisomerase, gene dxr (Acid_7136), UniProt Q01QM3, EC 1.1.1.267
  1-deoxy-D-xylulose 5-phosphate + NADPH + H(+) => 2-C-methyl-D-erythritol 4-phosphate + NADP(+) [RHEA:13717]
  Cofactors: Mg(2+), Mn(2+)
  Evidence for the pathway: by sequence model
Step 2 of 6: 2-C-methyl-D-erythritol 4-phosphate cytidylyltransferase, gene ispD (Acid_1862), UniProt Q027G1, EC 2.7.7.60
  2-C-methyl-D-erythritol 4-phosphate + CTP + H(+) = 4-CDP-2-C-methyl-D-erythritol + diphosphate [RHEA:13429]
  Evidence for the pathway: by sequence model
Step 3 of 6: 4-diphosphocytidyl-2-C-methyl-D-erythritol kinase, gene ispE (Acid_7097), UniProt Q01QR0, EC 2.7.1.148
  4-CDP-2-C-methyl-D-erythritol + ATP = 4-CDP-2-C-methyl-D-erythritol 2-phosphate + ADP + H(+) [RHEA:18437]
  Evidence for the pathway: by sequence model
Step 4 of 6: 2-C-methyl-D-erythritol 2,4-cyclodiphosphate synthase, gene ispF (Acid_1861), UniProt Q027G2, EC 4.6.1.12
  4-CDP-2-C-methyl-D-erythritol 2-phosphate = 2-C-methyl-D-erythritol 2,4-cyclic diphosphate + CMP [RHEA:23864]
  Cofactors: a divalent metal cation
  Function: Involved in the biosynthesis of isopentenyl diphosphate (IPP) and dimethylallyl diphosphate (DMAPP), two major building blocks of isoprenoid compounds. Catalyzes the conversion of 4-diphosphocytidyl-2-C-methyl-D-erythritol 2-phosphate (CDP-ME2P) to 2-C-methyl-D-erythritol 2,4-cyclodiphosphate (ME-CPP) with a corresponding release of cytidine 5-monophosphate (CMP).
  Evidence for the pathway: by sequence model
Step 5 of 6: 4-hydroxy-3-methylbut-2-en-1-yl diphosphate synthase (flavodoxin), gene ispG (Acid_1193), UniProt Q029T9, EC 1.17.7.3
  (2E)-4-hydroxy-3-methylbut-2-enyl diphosphate + oxidized [flavodoxin] + H2O + 2 H(+) = 2-C-methyl-D-erythritol 2,4-cyclic diphosphate + reduced [flavodoxin] [RHEA:43604]
  Cofactors: [4Fe-4S] cluster
  Evidence for the pathway: by sequence model

Pathway: isopentenyl diphosphate biosynthesis via DXP pathway (isoprenoid biosynthesis) in Solibacter usitatus (strain Ellin6076).
